Caption: Intestinal transcellular permeability. Transcellular transport occurs through three mechanisms: carrier-mediated transport (facilitated diffusion), passive diffusion, and transcytosis. Large hydrophilic molecules, such as sugars and amino acids, are absorbed via carrier-mediated transport through membrane transporters with high substrate specificity. Lipophilic compounds typically cross epithelial membranes by passive diffusion. Larger antigens and microbial products can be transported across the epithelium by transcytosis, in which specialized M cells internalize luminal material by endocytosis and deliver it to underlying immune tissues. Some pathogens exploit the transcytosis pathway to invade host tissues. Image created using bioRender
Paper: Assessing gut barrier integrity in ruminants: structural, functional, and immunological approaches. Jon P Schoonmaker, et al. Anim Front. 2026 Jun;16(3). PMC13266267, F3
Pathway figure: Intestinal transcellular permeability
